RHEA:59540: ethylmalonyl-CoA decarboxylase

Enzyme classification: EC 4.1.1.94, ethylmalonyl-CoA decarboxylase
Equation: (2R)-ethylmalonyl-CoA + H(+) = butanoyl-CoA + CO2
Left side:
- (2R)-ethylmalonyl-CoA [(R)-ethylmalonyl-CoA(5−)]: CHEBI:85316; formula C26H37N7O19P3S, charge -5; SMILES CC[C@H](C(=O)[O-])C(=O)SCCNC(=O)CCNC(=O)[C@H](O)C(C)(C)COP(=O)([O-])OP(=O)([O-])OC[C@H]1O[C@@H](n2cnc3c(N)ncnc32)[C@H](O)[C@@H]1OP(=O)([O-])[O-]
- H(+) [hydron]: CHEBI:15378; formula H, charge 1; SMILES [H+]
Right side:
- butanoyl-CoA [butyryl-CoA(4−)]: CHEBI:57371; formula C25H38N7O17P3S, charge -4; SMILES CCCC(=O)SCCNC(=O)CCNC(=O)[C@H](O)C(C)(C)COP(=O)([O-])OP(=O)([O-])OC[C@H]1O[C@@H](n2cnc3c(N)ncnc32)[C@H](O)[C@@H]1OP(=O)([O-])[O-]
- CO2 [carbon dioxide]: CHEBI:16526; formula CO2, charge 0; SMILES O=C=O
Reaction SMILES (left to right): CC[C@H](C(=O)[O-])C(=O)SCCNC(=O)CCNC(=O)[C@H](O)C(C)(C)COP(=O)([O-])OP(=O)([O-])OC[C@H]1O[C@@H](N2C=NC3=C2N=CN=C3N)[C@H](O)[C@@H]1OP(=O)([O-])[O-].[H+]>>CCCC(=O)SCCNC(=O)CCNC(=O)[C@H](O)C(C)(C)COP(=O)([O-])OP(=O)([O-])OC[C@H]1O[C@@H](N2C=NC3=C2N=CN=C3N)[C@H](O)[C@@H]1OP(=O)([O-])[O-].O=C=O
Status: approved, chemically balanced.
Gene Ontology function: GO:0004492 methyl/ethyl malonyl-CoA decarboxylase activity

Enzymes curated in Swiss-Prot (9 proteins, 9 organisms):
- Mus musculus (Mouse): Echdc1, Ethylmalonyl-CoA decarboxylase (Q9D9V3; physiological direction left-to-right; experimental; PMID:22016388)
- Bos taurus (Bovine): ECHDC1, Ethylmalonyl-CoA decarboxylase (Q2HJD5; physiological direction left-to-right; by similarity)
- Danio rerio (Zebrafish) (Brachydanio rerio): echdc1, Ethylmalonyl-CoA decarboxylase (F1R6N4; physiological direction left-to-right; by similarity)
- Gallus gallus (Chicken): ECHDC1, Ethylmalonyl-CoA decarboxylase (F1NB38; physiological direction left-to-right; by similarity)
- Homo sapiens (Human): ECHDC1, Ethylmalonyl-CoA decarboxylase (Q9NTX5; physiological direction left-to-right; by similarity)
- Pongo abelii (Sumatran orangutan) (Pongo pygmaeus abelii): ECHDC1, Ethylmalonyl-CoA decarboxylase (Q5R4W0; physiological direction left-to-right; by similarity)
- Rattus norvegicus (Rat): Echdc1, Ethylmalonyl-CoA decarboxylase (Q6AYG5; physiological direction left-to-right; by similarity)
- Xenopus laevis (African clawed frog): echdc1, Ethylmalonyl-CoA decarboxylase (Q5HZQ8; physiological direction left-to-right; by similarity)
- Xenopus tropicalis (Western clawed frog) (Silurana tropicalis): echdc1, Ethylmalonyl-CoA decarboxylase (Q28C91; physiological direction left-to-right; by similarity)

Literature: PMID:23334546, PMID:22016388
